Text mining of the figure suggests these Homo sapiens genes: CCS, CD2, CER1, ACY1, ACER3

Caption: Control of fruit biochemical composition. (A) Schematic pathways for flavonoid (left) and carotenoid (right) biosynthesis in eggplant fruits. Genes and compounds overexpressed at each stage are shown in large bold character. Regulatory genes are indicated in blue. (B) Schematic cuticle biosynthesis pathway. Shortened gene names are indicated in blue. Genes showing fruit cuticle-enriched expression in both eggplant and tomato are indicated in red.
Paper: A chromosome-anchored eggplant genome sequence reveals key events in Solanaceae evolution. Lorenzo Barchi, et al. Sci Rep. 2019;9:11769. PMC6692341, F5
Pathway figure: Control of fruit biochemical composition
